# 3-beta-hydroxysteroid-Delta(8),Delta(7)-isomerase (gene EBP, UniProt Q15125, HMDBP00949, locus Xp11.23-p11.22); also called Cholestenol Delta-isomerase, D8-D7 sterol isomerase, Delta(8)-Delta(7) sterol isomerase, Emopamil-binding protein

Organism: Homo sapiens
EC: 5.3.3.5, 3.3.2.11
Location: Endoplasmic reticulum membrane; Multi-pass membrane protein
General function: Involved in cholestenol delta-isomerase activity
Specific function: Catalyzes the conversion of Delta(8)-sterols to their corresponding Delta(7)-isomers.
Domains: EBP (PF05241)

## Reactions
Lathosterol = 5-alpha-cholest-8-en-3-beta-ol (experimental data)
Lathosterol = 5alpha-Cholest-8-en-3beta-ol (experimental data; R03353)
Zymosterol intermediate 2 = 5alpha-Cholesta-7,24-dien-3beta-ol (experimental data; R04804)
4alpha-Methylfecosterol = 24-Methylenelophenol (experimental data; R07484)

## Associated metabolites
Zymosterol intermediate 2; 5alpha-Cholest-8-en-3beta-ol; Lathosterol; 5alpha-Cholesta-7,24-dien-3beta-ol; 4alpha-Methylfecosterol; 24-Methylenelophenol; Calcium

## Pathways
Alendronate Action Pathway (SMP00095); Atorvastatin Action Pathway (SMP00131); Cerivastatin Action Pathway (SMP00111); CHILD Syndrome (SMP00387); cholesterol biosynthesis; Cholesteryl ester storage disease (SMP00508); Chondrodysplasia Punctata II, X Linked Dominant (CDPX2) (SMP00388); Desmosterolosis (SMP00386); Fluvastatin Action Pathway (SMP00119); Hyper-IgD syndrome (SMP00509); Hypercholesterolemia (SMP00209); Ibandronate Action Pathway (SMP00079); Lovastatin Action Pathway (SMP00099); Lysosomal Acid Lipase Deficiency (Wolman Disease) (SMP00319); Mevalonic aciduria (SMP00510); Pamidronate Action Pathway (SMP00117); Pravastatin Action Pathway (SMP00089); Risedronate Action Pathway (SMP00112); Rosuvastatin Action Pathway (SMP00092); Simvastatin Action Pathway (SMP00082); Smith-Lemli-Opitz Syndrome (SLOS) (SMP00389); Steroid Biosynthesis (SMP00023); Steroid biosynthesis (map00100); Wolman disease (SMP00511); Zoledronate Action Pathway (SMP00107)

## Gene Ontology
Biological process: hemopoiesis; cholesterol biosynthetic process; skeletal system development
Cellular component: endoplasmic reticulum membrane; integral to plasma membrane
Component: cell part; organelle; membrane-bounded organelle; intracellular membrane-bounded organelle; membrane part; endoplasmic reticulum; intrinsic to membrane; integral to membrane
Function: catalytic activity; isomerase activity; intramolecular oxidoreductase activity; intramolecular oxidoreductase activity, transposing c=c bonds; cholestenol delta-isomerase activity
Molecular function: steroid delta-isomerase activity; transmembrane signaling receptor activity; C-8 sterol isomerase activity; cholestenol delta-isomerase activity; drug transmembrane transporter activity
Process: metabolic process; small molecule metabolic process; alcohol metabolic process; sterol metabolic process

## References
PMID 15489334, PMID 15772651, PMID 7706302, PMID 9894009, PMID 12760743, PMID 10391218, PMID 10391219, PMID 10942423, PMID 11493318